MNXR164817: sterol 14alpha-demethylase

Reaction: 4alpha, 14alpha-dimethyl ergosta-8,25(27)-dienol + 3 a reduced flavin + 3 O2 = formate + 3 an oxidized flavin + 4alpha-methyl ergosta-8,14,25(27)-trienol + 4 H2O
Not balanced or not checked.
EC numbers: 1.14.14.154 (sterol 14alpha-demethylase)

The same reaction in each source database:
- MetaCyc RXN-20445: 4alpha, 14alpha-dimethyl ergosta-8,25(27)-dienol + 3 dioxygen + 3 a reduced [NADPH-hemoprotein reductase] => 4alpha-methyl ergosta-8,14,25(27)-trienol + formate + 3 an oxidized [NADPH-hemoprotein reductase] + 4 H2O + H+
